cytokinins 9-N-glucoside biosynthesis

Organisms with evidence: Arabidopsis thaliana
Source: PlantCyc 17.0

Steps:
1. UDP-α-D-glucose + cis-zeatin => H+ + cis-zeatin-9-N-glucoside + UDP (EC 2.4.1; RXN-4734)
   enzyme: UDP glycosyltransferase [Arabidopsis thaliana], encoded by UGT76C1 (AT5G05870), UGT76C2 (AT5G05860); evidence: PMID 15342621
2. UDP-α-D-glucose + kinetin => H+ + kinetin-9-N-glucoside + UDP (EC 2.4.1; RXN-4732)
   enzyme: UDP glycosyltransferase [Arabidopsis thaliana], encoded by UGT76C1 (AT5G05870), UGT76C2 (AT5G05860); evidence: PMID 15342621
3. UDP-α-D-glucose + benzyladenine => H+ + benzyladenine-9-N-glucoside + UDP (EC 2.4.1; RXN-4730)
   enzyme: UDP glycosyltransferase [Arabidopsis thaliana], encoded by UGT76C1 (AT5G05870), UGT76C2 (AT5G05860); evidence: PMID 15342621
4. UDP-α-D-glucose + N6-dimethylallyladenine => H+ + isopentenyladenine-9-N-glucoside + UDP (EC 2.4.1; RXN-4728)
   enzyme: UDP glycosyltransferase [Arabidopsis thaliana], encoded by UGT76C1 (AT5G05870), UGT76C2 (AT5G05860); evidence: PMID 15342621
5. UDP-α-D-glucose + dihydrozeatin => H+ + dihydrozeatin-9-N-glucoside + UDP (EC 2.4.1; RXN-4725)
   enzyme: UDP glycosyltransferase [Arabidopsis thaliana], encoded by UGT76C1 (AT5G05870), UGT76C2 (AT5G05860); evidence: PMID 15342621
6. UDP-α-D-glucose + trans-zeatin => H+ + trans-zeatin-9-N-glucoside + UDP (EC 2.4.1; RXN-4722)
   enzyme: UDP glycosyltransferase [Arabidopsis thaliana], encoded by UGT76C1 (AT5G05870), UGT76C2 (AT5G05860); evidence: PMID 15342621

Genes (2): UGT76C1, UGT76C2

Identifier: PWY-2901
Pathway class: Glycosylation; Cytokinin Biosynthesis; Metabolic Clusters
References: PMID 15342621

Summary:
Several types of cytokinins conjugation exist which render cytokinins inactive. When plants are subjected to high levels of cytokinin application, high levels of N-glucosides are detected. In contrast to the O-glucosides, the 7-N- and 9-N-glucosides are resistant to glucosidases, and this feature, together with their accimilation in the plant, has led to the suggestion that N-glucosylation is involved in detoxification [PMID 15342621].
